A compound

Properties
Formula: C17H37N7O4
Exact mass: 403.2907
Mol weight: 403.52

This compound is Spergualin.
KEGG compound C16747

Cross-references
CAS: 80902-43-8
PubChem: 96023271
ChEBI: 80701
KNApSAcK: C00018395
NIKKAJI: J209.338C
